Text mining of the figure suggests these Homo sapiens genes: IL1B, IRF3, NLRP3, TFAM, MAVS, TRAF6, TANK

Caption: Mitochondria as a regulator of inflammation. (Upper) Leakage of mitochondrial components. (a) Leaked N-formyl peptide binds to formyl peptide receptor (FPR) to activate NF-κB. (b) Leakage of mtDNA to the cytosol activates Toll-Like-Receptor (TLR), cyclic GMP-AMP synthase-simulator of interferon genes (cGAS-STING) pathways, and NLRP3 inflammasome. (c) ATP and cardiolipin activate NLRP3 inflammasome. (d) Mitochondrial ROS (mtROS) activates NLRP3 inflammasome and mitogen-activated protein kinase (MAPK) signaling. (e) Binding of mtDNA to cytosolic TFAM activates the TLR pathway. (f) Cytosolic cytochrome C (Cyt C) reduces IL-12 and increases lymphocyte cell death. (Lower) Regulation of inflammation pathway by mitochondrial factors. (g) MAVS recruits RIG-I or MDA5 to viral RNA to activate NF-κB and IRF3. (h) ESCIT generates mtROS by binding to TRAF6. (i) MARCH5 ubiquitinates TANK to enhance TRAF6 signaling.
Paper: Emerging perspectives on mitochondrial dysfunction and inflammation in Alzheimer’s disease. Seung-Min Yoo, et al. BMB Rep. 2020 Jan;53(1):35-46. PMC6999830, F1
Pathway figure: Mitochondria as a regulator of inflammation
